References for The Aromatic Acid Exporter (ArAE) Family (TC 2.A.85)

Harley, K.T. and M.H. Saier, Jr. (2000). A novel ubiquitous family of putative efflux transporters. J. Mol. Microbiol. Biotechnol. 2: 195-198.
Hoekenga, O.A., L.G. Maron, M.A. Piñeros, G.M. Cançado, J. Shaff, Y. Kobayashi, P.R. Ryan, B. Dong, E. Delhaize, T. Sasaki, H. Matsumoto, Y. Yamamoto, H. Koyama, and L.V. Kochian. (2006). AtALMT1, which encodes a malate transporter, is identified as one of several genes critical for aluminum tolerance in Arabidopsis. Proc. Natl. Acad. Sci. U.S.A. 103: 9738-9743.
Paulsen, I.T., J.H. Park, P.S. Choi, and M.H. Saier, Jr. (1997). A family of Gram-negative bacterial outer membrane factors that function in the export of proteins, carbohydrates, drugs and heavy metals from Gram-negative bacteria. FEMS Microbiol. Lett. 156: 1-8.
Piñeros, M.A., G.M. Cançado, L.G. Maron, S.M. Lyi, M. Menossi, and L.V. Kochian. (2008). Not all ALMT1-type transporters mediate aluminum-activated organic acid responses: the case of ZmALMT1 - an anion-selective transporter. Plant J. 53: 352-367.
Sasaki, T., I.C. Mori, T. Furuichi, S. Munemasa, K. Toyooka, K. Matsuoka, Y. Murata, and Y. Yamamoto. (2010). Closing plant stomata requires a homolog of an aluminum-activated malate transporter. Plant Cell Physiol. [Epub: Ahead of Print]
Sulavik, M.C., C. Houseweart, C. Cramer, N. Jiwani, N. Murgolo, J. Greene, B. DiDomenico, K.J. Shaw, G.H. Miller, R. Hare, and G. Shimer. (2001). Antibiotic susceptibility profiles of Escherichia coli strains lacking multidrug efflux pump genes. Antimicrob. Agents Chemother. 45: 1126-1136.
Van Dyk, T.K., L.J. Templeton, K.A. Cantera, P.L. Sharpe, and F.S. Sariaslani. (2004). Characterization of the Escherichia coli AaeAB efflux pump: a metabolic relief valve? J. Bacteriol. 186: 7196-7204.
Zhang, W.H., P.R. Ryan, T. Sasaki, Y. Yamamoto, W. Sullivan, and S.D. Tyerman. (2008). Characterization of the TaALMT1 protein as an Al3+-activated anion channel in transformed tobacco (Nicotiana tabacum L.) cells. Plant Cell Physiol. 49: 1316-1330.